dTDP-3-dimethylamino-3,6-dideoxy-alpha-D-galactopyranose
KEGG compound C19948
Also called: dTDP-D-ravidosamine

[Properties]
- Formula: C18H31N3O14P2
- Exact mass: 575.1281
- Mol weight: 575.40

[Reactions]
- dTDP-3-amino-3,6-dideoxy-alpha-D-galactopyranose + 2 S-Adenosyl-L-methionine <=> dTDP-3-dimethylamino-3,6-dideoxy-alpha-D-galactopyranose + 2 S-Adenosyl-L-homocysteine (R09821, EC 2.1.1.236)

[Pathways]
- Polyketide sugar unit biosynthesis (map00523)
- Biosynthesis of secondary metabolites (map01110)
- Biosynthesis of nucleotide sugars (map01250)

[Classification]
- Nucleotide sugars [br08020.html] > Monosaccharides vs nucleotides

[Cross-references]
- PubChem: 135626414
